QseEF Two-Component System-GlmY Small RNA Regulatory Pathway Controls Swarming in Uropathogenic Proteus mirabilis
The QseEF Two-Component System-GlmY Small RNA Regulatory Pathway Controls Swarming in Uropathogenic Proteus mirabilis. Wen-Yuan Lin, et al. Int J Mol Sci. 2022 Jan;23(1):487. PMC8745638, F6

Summary of the swarming regulation by the QseEF-GlmY pathway involving expression of rcsB, flhDC and cheA. The sensor kinase QseE senses specific signals and transfers phosphoryl group to response regulator QseF. Then, QseF activates expression of GlmY, followed by cheA activation and rcsB inhibition. RcsB downregulation and CheA upregulation facilitate flagellum production and swarmer cell differentiation, respectively, thereby enhancing swarming motility. QseG could help activation of QseEF and unknown factor X facilitates GlmY expression. GlmY may interact with flhDC and modulate its expression. In addition, QseF could affect flhDC expression in a GlmY-independent way. Arrow, positive effect; line with a vertical bar, negative effect; dotted line, direct effect needed to be investigated.
